ATP synthase lipid-binding protein, mitochondrial (ATP5G2, UniProt Q06055)

Organism: Homo sapiens

Transport
Adenosine diphosphate [Mitochondrial Matrix] + Hydrogen Ion [Mitochondrial Outer Membrane] => Adenosine triphosphate [Mitochondrial Matrix] + Hydrogen Ion [Mitochondrial Matrix]